MNXR190487: L-arabinokinase (phosphorylating)

Reaction: beta-L-arabinose 1-phosphate + H(+) + ADP = ATP + aldehydo-L-arabinose
Mass and charge balanced.
Compounds:
- beta-L-arabinose 1-phosphate (MNXM1105775; chebi:57521), C5H9O8P, charge -2, SMILES O=P([O-])([O-])O[C@H]1OC[C@H](O)[C@H](O)[C@H]1O
- H(+) (MNXM1; mnx:PROTON), H, charge 1, SMILES [H+]
- ADP (MNXM40333; chebi:456216), C10H12N5O10P2, charge -3, SMILES NC1=NC=NC2=C1N=CN2[C@@H]1O[C@H](COP(=O)([O-])OP(=O)([O-])[O-])[C@@H](O)[C@H]1O
- ATP (MNXM3; chebi:30616), C10H12N5O13P3, charge -4, SMILES NC1=NC=NC2=C1N=CN2[C@@H]1O[C@H](COP(=O)([O-])OP(=O)([O-])OP(=O)([O-])[O-])[C@@H](O)[C@H]1O
- aldehydo-L-arabinose (MNXM734859; chebi:6182), C5H10O5, charge 0, SMILES O=C[C@H](O)[C@@H](O)[C@@H](O)CO
EC numbers: 2.7.1.46 (L-arabinokinase)

The same reaction in each source database:
- ModelSEED rxn20000 (L-arabinokinase (phosphorylating); ATP:L-arabinose 1-phosphotransferase; L-ARABINOKINASE-RXN.c; L-arabinokinase): ATP + L-ARABINOSE = ADP + H+ + beta-L-Arabinose 1-phosphate
